5-methyltetrahydrofolate
Homo sapiens, Comparative Toxicogenomics Database, MeSH C005984

5-methyltetrahydrofolate binds to protein:
- MTR (PMID 17477549)

5-methyltetrahydrofolate results in decreased activity of protein:
- SLC46A1 (PMID 17475902)

Interactions in context:
- ALDH1L1 protein results in decreased abundance of 5-methyltetrahydrofolate (PMID 16627483)
- FOLR1 protein results in increased uptake of 5-methyltetrahydrofolate (PMID 17473184)
- MTHFR protein results in increased chemical synthesis of 5-methyltetrahydrofolate (PMID 7647779, 9719624)
- [Docosahexaenoic Acids co-treated with 5-methyltetrahydrofolate] results in increased expression of PCNA protein (PMID 16870008)
- [5-methyltetrahydrofolate results in decreased activity of SLC19A1 protein] which results in decreased uptake of Folic Acid (PMID 17034785)
- 5-methyltetrahydrofolate inhibits the reaction [SLC46A1 protein results in increased transport of Folic Acid] (PMID 17475902)
- 5-methyltetrahydrofolate inhibits the reaction [Palmitic Acid results in decreased phosphorylation of STK11 protein] (PMID 26400185)
- dorsomorphin inhibits the reaction [5-methyltetrahydrofolate inhibits the reaction [Palmitic Acid results in decreased phosphorylation of STK11 protein]] (PMID 26400185)
- N-(2-(4-bromocinnamylamino)ethyl)-5-isoquinolinesulfonamide inhibits the reaction [5-methyltetrahydrofolate inhibits the reaction [Palmitic Acid results in decreased phosphorylation of STK11 protein]] (PMID 26400185)

Effects on cell and tissue processes:
- 5-methyltetrahydrofolate inhibits the reaction [[Palmitic Acid affects cholesterol metabolic process] which results in increased abundance of Cholesterol], in Hep G2 Cells, Intracellular Space (PMID 26400185)
- [Methotrexate results in decreased folic acid metabolic process] which results in decreased abundance of 5-methyltetrahydrofolate, in Endothelial Cells, Cell Line (PMID 19152916)
- [Methotrexate results in decreased folic acid metabolic process] which results in decreased abundance of 5-methyltetrahydrofolate, in Human Umbilical Vein Endothelial Cells, Cell Line (PMID 24657277)
